Complex: LSM1-7-PAT1 complex, variant LSM1A-LSM3B-LSM6A-PAT1H1
Organism: Arabidopsis thaliana
Complex Portal accession: CPX-1393
Assembly: Heterooctamer

A cytoplasmic complex essential for P-body formation and deadenylation-dependent decapping of mRNA thereby regulating mRNA decay and subsequent degradation by the 5-to-3-prime pathway. Loss of LMS1 subunits leads to a range of severe developmental abnormalities.

Properties: Based on data from mammalian and yeast orthologues the LSM1-7 ring forms first and subsequently binds Pat1 and the relevant mRNA. Arabidopsis has 2 loci for LSM1, LSM3 & LSM6 each and 3 for PAT1 resulting in a large range of variants.

Gene Ontology: P-body (GO:0000932); mRNA binding (GO:0003729); deadenylation-dependent decapping of nuclear-transcribed mRNA (GO:0000290); Lsm1-7-Pat1 complex (GO:1990726)

Components:
1. PAT1H1 (Protein PAT1 homolog 1, UniProt F4J077), 1 copy
2. LSM4 (Sm-like protein LSM4, UniProt F4K4E3), 1 copy
3. LSM2 (Sm-like protein LSM2, UniProt Q1H595), 1 copy
4. LSM1A (Sm-like protein LSM1A, UniProt Q945P8), 1 copy
5. LSM3B (Sm-like protein LSM3B, UniProt Q9C6K5), 1 copy
6. LSM5 (Sm-like protein LSM5, UniProt Q9FKB0), 1 copy
7. LSM6A (Sm-like protein LSM6A, UniProt Q9M1Z3), 1 copy
8. LSM7 (Sm-like protein LSM7, UniProt Q9SI54), 1 copy

Evidence: biological system reconstruction evidence based on inference from background scientific knowledge used in manual assertion (ECO:0005547)
References: PMID 25603932, PMID 23620288, PMID 23221597